Relations of Homo sapiens SNORA70C in Comparative Toxicogenomics Database, through Pathway Commons

SNORA70C is affected by Lactic Acid [PMID 30851411]; versicolorin A [PMID 32106047].